Type: peptide

Targets:
1. OT receptor [OXTR] (antagonist; pKi 9.2-10.0; human; PMID 15880385, 16158071)
2. V1A receptor [AVPR1A] (antagonist; pKi 8.3-8.4; human; PMID 9322919, 15880385)
3. V1B receptor [AVPR1B] (antagonist; pKi 5.0; human; PMID 9322919)
4. V2 receptor [AVPR2] (antagonist; pKi 6.0; human; PMID 9322919, 11012895)

Ligand: d(CH2)5[Tyr(Me)2,Thr4,Tyr-NH29]OVT